Organism: Homo sapiens
Source: UniProt family, family

Members (4):
- ACOX1, ACOX2, ACOX3, ACOXL

Category: Acyl-CoA oxidase